MNXR207000: reaction in the MetaNetX namespace

Reaction: Torasemide-M3 [side 1] = Torasemide-M3 [side 2]
Mass and charge balanced. Transport between compartments.

The same reaction in each source database:
- VMH TMDM3itr: Torasemide-M3 [cytosol] => Torasemide-M3 [endoplasmic reticulum]
